Organism: Influenza A virus (A/South Canterbury/35/2000(H1N1))
EC: 3.2.1.18
Specific function: Catalyzes the removal of terminal sialic acid residues from viral and cellular glycoconjugates. Cleaves off the terminal sialic acids on the glycosylated HA during virus budding to facilitate virus release. Additionally helps virus spread through the circulation by further removing sialic acids from the cell surface. These cleavages prevent self-aggregation and ensure the efficient spread of the progeny virus from cell to cell. Otherwise, infection would be limited to one round of replication. Described as a receptor-destroying enzyme because it cleaves a terminal sialic acid from the cellular receptors. May facilitate viral invasion of the upper airways by cleaving the sialic acid moieties on the mucin of the airway epithelial cells. Likely to plays a role in the budding process through its association with lipid rafts during intracellular transport. May additionally display a raft-association independent effect on budding. Plays a role in the determination of host range restriction on replication and virulence. Sialidase activity in late endosome/lysosome traffic seems to enhance virus replication.
Domains: Neur (PF00064)

Gene Ontology:
Biological process: viral budding from plasma membrane; carbohydrate metabolic process
Cellular component: virion membrane; host cell plasma membrane; integral to membrane
Molecular function: exo-alpha-(2->8)-sialidase activity; exo-alpha-(2->6)-sialidase activity; exo-alpha-(2->3)-sialidase activity; metal ion binding

Protein: Neuraminidase (gene NA, UniProt Q289M4, HMDBP14374)